Organism: Homo sapiens

Receptors in cell-cell communication lists:
- FCRL4 (Fc receptor-like protein 4): listed by CellTalkDB, LIANA consensus; PMID 21908428

Ligand: PTPN11
Protein name: Tyrosine-protein phosphatase non-receptor type 11